Organism: Homo sapiens

Regulation collected from pathway and interaction resources:
Signalling regulators without a cited paper, each inhibits [this gene product]: EPO, HJV, ROS1, TWSG1 [Wang]
Signalling regulators without a cited paper, each activates [this gene product]: IFNG, IL6, SMAD4, TF [Wang]
STAT3 (Signal transducer and activator of transcription 3) induces transcription of [this gene product] [ARACNe-GTEx, ExTRI, HOCOMOCO, NTNU.Curated, SIGNOR, TFactS, TRRUST, DoRothEA confidence A; PMID 16835372, 16946298, 18671304, 21289291, 23703590]
CEBPA (CCAAT/enhancer-binding protein alpha) induces transcription of [this gene product] [ExTRI, GOA, NTNU.Curated, PAZAR, SIGNOR, TRRUST, DoRothEA confidence A; PMID 12183449, 16946298, 18326822, 18671304]
SMAD4 (SMAD family member 4) induces transcription of [this gene product] [ExTRI, GEREDB, KEGG-MEDICUS, NTNU.Curated; PMID 16330325, 17187402]
USF2 (Upstream stimulatory factor 2) induces transcription of [this gene product] [ExTRI, GEREDB, NTNU.Curated; PMID 16629180, 18970934]
GATA4 (Transcription factor GATA-4) induces transcription of [this gene product] [ExTRI, SIGNOR, TRRUST, DoRothEA confidence D; PMID 21609320]
SMAD7 (SMAD family member 7) represses transcription of [this gene product] [ExTRI, GEREDB, NTNU.Curated; PMID 20040761]
TP53 (Cellular tumor antigen p53) induces transcription of [this gene product] [ExTRI, HTRI, HTRIdb, DoRothEA confidence D; PMID 17593032]
hsa-miR-184 targets the mRNA of [this gene product] [miRTarBase; PMID 33021399]

Intercellular roles and location: ecm, extracellular, ligand, secreted

Target: HAMP
Identifier: P81172
Protein name: Hepcidin